MNXR168944: [trehalose-6-phosphate synthase]-L-cysteine S-methyltransferase

Reaction: [trehalose-6-phosphate synthase]-S-methyl-L-cysteine (MNXM1090341) + S-adenosyl-L-homocysteine (MNXM1102167) = [trehalose-6-phosphate synthase]-L-cysteine (MNXM1090342) + S-adenosyl-L-methionine (MNXM1363767)
Not balanced or not checked.
Compounds:
- [trehalose-6-phosphate synthase]-S-methyl-L-cysteine (MNXM1090341; rheaG:11665)
- S-adenosyl-L-homocysteine (MNXM1102167; chebi:57856), C14H20N6O5S, charge 0, SMILES NC1=NC=NC2=C1N=CN2[C@@H]1O[C@H](CSCC[C@H]([NH3+])C(=O)[O-])[C@@H](O)[C@H]1O
- [trehalose-6-phosphate synthase]-L-cysteine (MNXM1090342; rheaG:11666)
- S-adenosyl-L-methionine (MNXM1363767; chebi:59789), C15H23N6O5S, charge 1, SMILES C[S+](CC[C@H]([NH3+])C(=O)[O-])C[C@H]1O[C@@H](N2C=NC3=C2N=CN=C3N)[C@H](O)[C@@H]1O
EC numbers: 2.1.1.318 ([trehalose-6-phosphate synthase]-L-cysteine S-methyltransferase)

The same reaction in each source database:
- Rhea 46808: [trehalose-6-phosphate synthase]-L-cysteine + S-adenosyl-L-methionine = [trehalose-6-phosphate synthase]-S-methyl-L-cysteine + S-adenosyl-L-homocysteine + H(+)
